Relations of Homo sapiens VWA7 in Comparative Toxicogenomics Database, through Pathway Commons

VWA7 is affected by 4,4'-sulfonyldiphenol [PMID 31601247]; Arsenic [PMID 25304211]; Lactic Acid [PMID 30851411]; Resveratrol [PMID 23557933]; S-(1,2-dichlorovinyl)-L-cysteine [PMID 35811015]; aristolochic acid A [PMID 33212167]; atrazine [PMID 22378314]; benzo[a]pyrene [PMID 27901495]; butanal [PMID 26079696]; cisplatin [PMID 27392435]; doxorubicin [PMID 29803840]; iron dichloride [PMID 35984750]; lipopolysaccharide [PMID 35811015]; sulforaphane [PMID 31838189]; sunitinib [PMID 31533062].